Organism: Gallus gallus
EC: 2.1.1.22
Specific function: N-methyltransferase that mediates the formation of anserine (beta-alanyl-N(Pi)-methyl-L-histidine) from carnosine. Anserine, a methylated derivative of carnosine (beta-alanyl-L-histidine), is an abundant constituent of vertebrate skeletal muscles.

## Pathways
Histidine metabolism (SMP00044)

## Associated metabolites
beta-Alanyl-L-histidine

## Gene Ontology
Biological process: carnosine metabolic process; methylation
Molecular function: carnosine N-methyltransferase activity; N-methyltransferase activity

## References
PMID 23705015, PMID 15592404

Protein: Carnosine N-methyltransferase 2 (gene (REFSEQ) CARNOSINE N-METHYLTRANSFERASE 2, UniProt U3NEE3, HMDBP14019); also called Histamine N-methyltransferase-like, HNMT-like